Candidate Homo sapiens genes, from OCR of the figure and alias matching: IRS1, TSC2, TSC1, MTOR, RICTOR, RHEB, EIF4E

Caption: Overview of the PI3K/Akt/mTOR pathway. RTK = Receptor tyrosine kinase, P = phosphate, IRS1 = insulin receptor substrate 1, PIP2 = phosphatidylinositol 4.5-bisphosphate, PIP3 = phosphatidylinositol 3.4.5-trisphosphate, PI3K = phosphatidylinositol 3-kinase, AKT = activated protein kinase B, mTOR = mammalian target of rapamycin, rictor = rapamycin-insensitive companion of mTOR, raptor = regulatory-associated protein of mTOR, TSC = tuberous sclerosis complex, Rheb = Ras homolog enriched in brain, GDP = guanosindiphosphate, GTP = guanosintriphosphate, S6K1 = ribosomal S6 kinase 1, 4EBP1 = 4E-binding protein 1, eIF4e = eukaryotic translation initiation factor 4E.
Paper: Endocrine Resistance in Breast Cancer: Focus on the Phosphatidylinositol 3-Kinase/Akt/Mammalian Target of Rapamycin Signaling Pathway. Shira Peleg Hasson, et al. Breast Care (Basel). 2013 Aug;8(4):248-255. PMC3808218, Fig. 1
Pathway figure: PI3K/Akt/mTOR pathway
